EC 2.7.8.17: UDP-N-acetylglucosamine-lysosomal-enzyme N-acetylglucosaminephosphotransferase (BRENDA) (part 2 of 3)
Variants in Homo sapiens: D1018G (site-directed mutagenesis, mutation involved in enzyme dysfunction) [Qian 2015]; D190V (site-directed mutagenesis, mutation involved in enzyme dysfunction) [Qian 2015]; D407A (site-directed mutagenesis, mutation involved in enzyme dysfunction, the mutant in the Stealth domain trafficks to the Golgi) [Qian 2015]; D407A/A663G (site-directed mutagenesis, mutation involved in enzyme dysfunction) [Qian 2015]; F374L (site-directed mutagenesis, mutation involved in enzyme dysfunction) [Qian 2015]; H956Y (site-directed mutagenesis, mutation involved in enzyme dysfunction) [Qian 2015]; I348L (site-directed mutagenesis, mutation involved in enzyme dysfunction, the mutant behaves similar to the wild-type enzyme) [Qian 2015]; I403T (site-directed mutagenesis, mutation involved in enzyme dysfunction, the mutant partially exits from the endoplasmic reticulum and is almost inactive) [Qian 2015]; K1236M (site-directed mutagenesis, mutation involved in enzyme dysfunction) [Qian 2015]; K732N (site-directed mutagenesis, mutation involved in enzyme dysfunction, the DMAP interaction domain mutation has full activity toward alpha-MM but impaired ability to phosphorylate lysosomal acid hydrolases) [Qian 2015]; L1001P (site-directed mutagenesis, mutation involved in enzyme dysfunction, the mutant partially exits from the endoplasmic reticulum and is almost inactive) [Qian 2015]; L1054V (site-directed mutagenesis, mutation involved in enzyme dysfunction) [Qian 2015]; L785W (site-directed mutagenesis, mutation involved in enzyme dysfunction, the DMAP interaction domain mutation has full activity toward alpha-MM but impaired ability to phosphorylate lysosomal acid hydrolases) [Qian 2015]; generation of GNPTAB-deficient zebrafish, comprehensive analysis of the remaining missense mutations in GNPTAB reported in human mucolipidosis II and III alphabeta-patients using cell- and zebrafish-based approaches [Qian 2015]; mutations in the GNPTAB gene give rise to the severe lysosomal storage disorder mucolipidosis II (I-cell disease) and the attenuated mucolipidosis III alphabeta (pseudo-Hurler polydystrophy). Subcellular localization ofalphabeta-phosphotransferase Stealth domain is altered compared to wild-type in HeLa cells [Qian 2015]; N1153S (site-directed mutagenesis, mutation involved in enzyme dysfunction) [Qian 2015]; Q926P (site-directed mutagenesis, mutation involved in enzyme dysfunction) [Qian 2015]; R334L (site-directed mutagenesis, mutation involved in enzyme dysfunction, the mutant fails to exit from the endoplasmic reticulum and is inactive) [Qian 2015]
Variants in Homo sapiens: R334Q (site-directed mutagenesis, mutation involved in enzyme dysfunction, the mutant fails to exit from the endoplasmic reticulum and is inactive) [Qian 2015]; R587P (site-directed mutagenesis, mutation involved in enzyme dysfunction, the R587P mutant shifts from a predominant endoplasmic reticulum localization to a predominant Golgi localization) [Qian 2015]; R986C (site-directed mutagenesis, mutation involved in enzyme dysfunction, the mutant in the Stealth domain trafficks to the Golgi) [Qian 2015]; S399F (site-directed mutagenesis, mutation involved in enzyme dysfunction, the mutant partially exits from the endoplasmic reticulum and is almost inactive) [Qian 2015]; V182D (site-directed mutagenesis, mutation involved in enzyme dysfunction) [Qian 2015]; V182D/Q205P (site-directed mutagenesis, mutation involved in enzyme dysfunction) [Qian 2015]; W81L (site-directed mutagenesis, mutation involved in enzyme dysfunction, that has no effect on the mutant enzyme) [Qian 2015]; construction of GNPTAB-/- and GNPTG-/- mutant enzymes, all three alleles of GNPTAB are disrupted with one allele having a 17-bp deletion, c.216_232del, whereas the other two alleles have a 1-bp deletion c.221delC. The gamma-subunit-deficient DELTAN1-DMAP mutant has catalytic activity but is unable to phosphorylate lysosomal enzymes. Deletion of Notch 2 strongly inhibits phosphorylation of all the glycosidases, whereas deletion of Notch 1 is less detrimental, with levels of phosphorylation ranging from 100% down to 60% of wild-type activity. The effect of deleting the DMAP interaction domain is also variable, ranging from a 10% decrease in phosphorylation relative to wild-type to a 64% decrease in alpha-Man phosphorylation. Deletion of the S2 domain, which results in the loss of binding of the gamma-subunit, strongly inhibits phosphorylation of all the glycosidases [van Meel 2016b]; K732N (naturally occurring mutation in the DMAP interaction domain of the alpha-subunit identified in a patient with mucolipidosis II, the mutant exhibits full activity toward the simple sugar alpha-methyl D-mannoside but impaired phosphorylation activity toward acid hydrolases. The K732N mutation does not impair the transport of the alpha/beta precursor from the endoplasmic reticulum to the Golgi, nor the proteolytic cleavage that generates the alpha and beta subunits. Recombinant expression of the K732N mutant in a zebrafish model of mucolipidosis II fails to correct the phenotypic abnormalities) [Qian 2013]
Variants in Homo sapiens: K4Q (naturally occurring mutation in the N-terminal cytoplasmic tail of the alpha-subunit leading to a mislocated enzyme, mistargeting of the mutant enzymes to lysosomes, where they are degraded, or to the cell surface and release into the medium, the mutant enzymes shows 32% of wild-type activity. The mutant K4Q alphabeta phosphotransferase contains increased complex-type N-linked glycans. Half-life of the mutant is decreased compared to the wild-type enzyme) [van Meel 2014]; S15Y (naturally occurring mutation in the N-terminal cytoplasmic tail of the alpha-subunit leading to a mislocated enzyme, mistargeting of the mutant enzymes to lysosomes, where they are degraded, or to the cell surface and release into the medium, but the mutant enzyme shows 41% of wild-type activity. Half-life of the mutant is decreased compared to the wild-type enzyme) [van Meel 2014]; S399F (a naturally occurring mucolipidosis III, MLIII, alphabeta mutant, the mutant enzyme remains in the endoplasmic reticulum and is not translocated to the Golgi due to reduced proteolytic cleavage of the precursor) [van Meel 2014]
Subunits in Homo sapiens: the enzyme is probably a multimeric enzyme [Ben-Yoseph 1986]; multisubunit enzyme with an alpha2beta2gamma2 arrangement [Kudo 2006b]; dimer 2 * 36000 [Encarnacao 2011]; More dimerization is important for the enzyme to assemble in high molecular mass GlcNAc-1-phosphotransferase 1 subunits [Encarnacao 2011]; heterodimer (alphabeta, 1 * 145000, alpha-subunit + 1 * 45000, beta-subunit, about, SDS-PAGE) [Velho 2015]; domain organization of the full-length wild-type and mutant apha/beta-subunit precursor protein of the GlcNAc-1-phosphotransferase, overview [Velho 2015]; heterodimer (alphabeta) [Qian 2015]; hexamer (alpha2beta2gamma2) [van Meel 2016b]; the gamma-subunit contains two recognizable domains as follows: a Man-6-P receptor homology (MRH) domain and a DMAP interaction domain. The MRH domain contains residues critical for mannose binding, but it lacks those needed for phosphate binding. The gamma-subunit binds to the spacer region (residues 535-694) of the alpha-subunit. The two Notch repeat modules and the DNA methyltransferase-associated protein interaction domain of the alpha-subunit are key components of the substrate recognition process [van Meel 2016b]; heterohexamer (alpha2beta2gamma2) [Qian 2013]; x * 190000, inactive mutant alphabeta precursor, SDS-PAGE, x * 45000, K4Q mutant beta subunit, SDS-PAGE, x * 41000, S15Y mutant beta subunit, SDS-PAGE [van Meel 2014]
Molecular weight in Homo sapiens: 228000 Da (enzyme from placenta, radiation inactivation) [Ben-Yoseph 1986]; 283000 Da (enzyme from skin fibroblasts, radiation inactivation) [Ben-Yoseph 1986]; 1000000 Da [Zhao 1992]; 176000 Da (SDS-PAGE) [Kudo 2006b]; 270000 Da (alpha2beta2 GlcNAc-1-phosphotransferase) [Qian 2010b]; 330000 Da (alpha2beta2gamma2 GlcNAc-1-phosphotransferase) [Qian 2010b]; 36000 SDS-PAGE [Encarnacao 2011]; 45000 Da [Velho 2015, van Meel 2014]; 145000 Da [Velho 2015]; 190000 Da (alpha/beta-subunit enzyme precursor) [Velho 2015]; 41000 Da [van Meel 2014]; 190000 Da [van Meel 2014]
pH optimum in Homo sapiens: 7.2-7.5 [Zhao 1992]; 7.4 (assay at) [Qian 2010b, Velho 2015, Qian 2015, van Meel 2014]
Temperature optimum in Homo sapiens: 37 °C (assay at) [Qian 2010b, Velho 2015, Qian 2015, van Meel 2014]
Cloning in Homo sapiens: cloning of a single cDNA and gene that encodes a precursor of the alpha- and beta-subunits of human GlcNAc-phosphotransferase (gene symbol, GNPTAB). Transfection of the alpha/beta-subunits precursor cDNA with or without cotransfection of the regulatory gamma-subunitc DNA results in an increase in GlcNAc-phosphotransferase activity on low molecular weight substrate. This demonstrates that the alpha/beta-subunits precursor cDNA encodes the catalytic domain of the enzyme [Kudo 2005]; expressed in 293-T cells [Kudo 2006a]; expressed in CHO-K1 cells [Kudo 2006b]; alpha2beta2gamma2 and alpha2beta2 GlcNAc-1-phosphotransferase are stably expressed in CHO-K1 cells (transmembrane segments are missing) [Qian 2010b]; gamma subunit is over-expressed in COS-7 cells [Encarnacao 2011]; expressed in Escherichia coli, COS-7 cells and HeLa cells [Franke 2013]; recombinant expression of C-terminally myc-tagged wild-type and mutant enzymes in HEK-293 cells [Velho 2015]; gene GNPTG encoding the gamma-subunit of the enzyme, transient expression of wild-type and mutant gamma-subunits in HeLa cells [van Meel 2016a]; gene GNPTAB encodes the alpha/beta-subunit of GlcNAc-1-phosphotransferase, recombinant expression of C-terminally V5/His-tagged wild-type and mutant enzymes in HEK293 cells [Qian 2015]; genes GNPTABG encode the alpha2beta2gamma2 enzyme, generation of generate alpha/beta and gamma bicistronic constructs, recombinant expression of HA-tagged wild-type and GNPTAB-/- and GNPTG-/- mutant enzymes in HeLa cells, recombinant expression of domain deletion mutants in HEK-293 cells [van Meel 2016b]; plasmids encoding WT and K732N alpha/beta cDNA with C-terminal V5/His tags are generated and transfected into HEK-293 cells and monitoring of the proteolytic cleavage of the alpha/beta precursor by the appearance of the mature V5-tagged beta-subunit. Recombinant expression of wild-type and mutant GST-DMAP domain [Qian 2013]; gene GNPTAB, the alphabeta precursors of wild-type, and mutant K4Q or S15Y enzymes with a C-terminal V5-tag are expressed in HEK-293 cells [van Meel 2014]
Purification in Homo sapiens: HPC4-Sepharose column chromatography and DEAE-Sepharose column chromatography [Kudo 2006b]
Application in Homo sapiens: medicine (mutations in the GNPTAB and GNPTG genes cause mucolipidosis type II, type III alpha/beta, and type III gamma. Report on 200 published and 58 novel GNPTAB mutations, including frameshift mutations (39%), missense mutations (26%), nonsense mutations (23%), splice defects (9%), and deletions/duplications/insertions/deletion-insertions (3%). The variants are spread throughout the gene, although 25% of the mutations are located in the 1112 bp exon 13) [Voltolini Velho 2019]
Names used in Homo sapiens: N-acetylglucosamine-1-phosphotransferase [Steet 2005, Franke 2013]; UDP-N-acetylglucosamine:lysosomal enzyme phosphotransferase [Kudo 2005]; (UDP)N-acetylglucosamine:lysosomal enzyme N-acetylglucosamine-1-phosphotransferase [Kudo 2006a]; GlcNAc-phosphotransferase [Kudo 2006a, Kudo 2006b]; UDP-N-acetylglucosamine:lysosomal-enzyme-N-acetylglucosamine-1-phosphotransferase [Kudo 2006b]; GlcNAc-1-phosphotransferase [Qian 2010b, Encarnacao 2011, Velho 2015, van Meel 2016a, Qian 2015, van Meel 2016b, Qian 2013, Blanz 2015]; PT alpha/beta subunit precursor protein [Franke 2013]; GNPTG [van Meel 2016a]; UDP-GlcNAc:lysosomal enzyme GlcNAc-1-phosphotransferase [Qian 2015]; UDP-GlcNAc:lysosomal enzymeN-acetylglucosamine-1-phosphotransferase [van Meel 2016b]; UDP-GlcNAc:lysosomal enzyme N-acetylglucosamine-1-phosphotransferase [Qian 2013, van Meel 2014]; GNPTAB [van Meel 2014, Voltolini Velho 2019]; GlcNAc-1PT [Blanz 2015]; M6P-forming GlcNAc-1-phosphotransferase [Blanz 2015]; M6P-forming N-acetylglucosamine-1-phosphotransferase [Blanz 2015]

Protein in Rattus norvegicus: studied in [Waheed 1981, Waheed 1982, Reitman 1981a, Reitman 1984, Lukong 1999]
Natural substrates and products in Rattus norvegicus: phosphorylated recognition markers in lysosomal enzymes appear to be synthesized by transfer of alpha-N-acetylglucosamine 1-phosphate groups to C6 hydroxyl of mannose residues in glycosylated enzyme precursors and a subsequent hydrolysis from the diester groups of the N-acetylglucosamine residue [Waheed 1981]
Substrates and products in Rattus norvegicus: UDP-N-acetyl-D-glucosamine + alpha-L-fucosidase -> UMP + ? [Waheed 1982]; UDP-N-acetyl-D-glucosamine + arylsulfatase A -> ? (mature arylsulfatase A from human urine; product: formation of GlcNAc(alpha1)phospho(6)mannose diesters in high mannose oligosaccharides in arylsulfatase A) [Waheed 1982]; UDP-N-acetyl-D-glucosamine + beta-hexosaminidase -> UMP + ? (the alpha-chain of beta-hexosaminidase is a poorer acceptor than the beta-chain, and the beta chain in the B isoenzyme is a better acceptor than the beta-chain in the A isoenzyme) [Waheed 1982]; UDP-N-acetyl-D-glucosamine + cathepsin D -> UMP + ? [Waheed 1982]; UDP-N-acetyl-D-glucosamine + alpha-N-acetylglucosaminidase -> UMP + ? [Reitman 1981a]; UDP-N-acetyl-D-glucosamine + methyl-alpha-D-mannoside -> UMP + N-acetyl-D-glucosamine-phospho-(methyl-alpha-D-mannoside) [Reitman 1981a, Reitman 1984]; UDP-N-acetyl-D-glucosamine + ovalbumin -> UMP + ? (weak activity) [Reitman 1981a]; UDP-N-acetyl-D-glucosamine + ribonuclease B -> UMP + ? [Reitman 1981a]; UDP-N-acetyl-D-glucosamine + thyroglobulin -> UMP + ? (weak activity) [Reitman 1981a]; UDPglucose is also a substrate with a catalytic efficiency about 12fold worse than UDP-GlcNAc. The enzyme phosphorylates lysosomal enzymes in an in vitro assay at least 100fold more efficiently than either other glycoproteins with similar carbohydrate chains or free oligosaccharides [Reitman 1984]; the recognition and catalytic site of the phosphotransferase are located on different subunits [Lukong 1999]; UDP-N-acetyl-D-glucosamine + cathepsin A -> UMP + ? (capthepsin A and cathepsin D have one closely related phosphotransferase recognition site represented by a structurally and topologically conserved beta-hairpin loop) [Lukong 1999]; UDP-N-acetyl-D-glucosamine + cathepsin D -> UMP + ? (capthepsin A and cathepsin D have one closely related phosphotransferase recognition site represented by a structurally and topologically conserved beta-hairpin loop) [Lukong 1999]
Metals and ions in Rattus norvegicus: Mg2+ (can substitute for Mn2+) [Waheed 1982]; Mn2+ (divalent cation required, maximal activity at 10 mM) [Waheed 1982]; Mg2+ (the divalent cation requirement is satisfied by Mn2+ better than by Mg2+) [Reitman 1984]; Mn2+ (the divalent cation requirement is satisfied by Mn2+ better than by Mg2+) [Reitman 1984]
Inhibitors (-) in Rattus norvegicus: (Man)5GlcNAc [Waheed 1982]; (Man)7GlcNAc [Waheed 1982]; methyl-alpha-D-mannoside [Waheed 1982]; NaCl (0.1 M, 36% inhibition. 0.5 M, 91% inhibition) [Waheed 1982]; p-nitrophenyl-alpha-D-mannoside [Waheed 1982]; UDPGlcNAc [Waheed 1982]; UDPglucose [Waheed 1982]; UDP (5 mM, 63% inhibition) [Reitman 1984]; UDPglucose (competitive with respect to UDP-GlcNAc) [Reitman 1984]; most potent inhibition of phosphorylation by homologous peptides derived from the regions located on cathepsin molecules opposite to oligosaccharide chains which are phosphorylated by phosphotransferase [Lukong 1999]
KM in Rattus norvegicus: 0.021 mM for UDP-GlcNAc (pH 7.4, 37°C) [Reitman 1981a]; 0.916 mM for ribonuclease B (pH 7.4, 37°C) [Reitman 1981a]; 0.038 mM for UDP-GlcNAc (pH 6.5, 37°C) [Reitman 1984]; 183 mM for methyl-alpha-D-mannoside (pH 6.5, 37°C) [Reitman 1984]
Specific activity in Rattus norvegicus: 0.00000038 µmol/min/mg [Waheed 1982]; 0.000733 µmol/min/mg [Reitman 1984]
Localisation in Rattus norvegicus: Golgi apparatus [Waheed 1981, Waheed 1982, Reitman 1984]; lysosome [Waheed 1982]; Golgi membrane (integral membrane protein) [Reitman 1984]
Source tissue in Rattus norvegicus: liver [Waheed 1981, Waheed 1982, Reitman 1981a, Reitman 1984, Lukong 1999]
Post-translational modification in Rattus norvegicus: glycoprotein [Reitman 1984]
Subunits in Rattus norvegicus: the recognition and catalytic site of the phosphotransferase are located on different subunits [Lukong 1999]
pH optimum in Rattus norvegicus: 6.5 [Waheed 1982]; 7-8 [Reitman 1981a]; 6.5-7.5 (with Tris-HCl giving 50% more activity than sodium cacodylate) [Reitman 1984]
pH range in Rattus norvegicus: 6-9 (about 50% of maximal activity at pH 6 and at pH 9) [Waheed 1982]
Thermal stability in Rattus norvegicus: 20-22 °C (16 h, less than 20% loss of activity) [Waheed 1982]; 37 °C (2 h, less than 20% loss of activity) [Waheed 1982]; 50 °C (10 min, complete loss of activity) [Waheed 1982]
Stability in Rattus norvegicus: treatment with papain or phospholipase C from Bacillus cereus inactivates the enzyme in a time- and dose-dependent manner [Waheed 1982]
Storage in Rattus norvegicus: 0°C, 2 months, less than 10% loss of activity [Reitman 1984]
Purification in Rattus norvegicus: partial [Waheed 1982]

Protein in Mus musculus: studied in [Reitman 1984, Schierau 1999]; Gnptg (Q6S5C2) (gamma-chain) [Sun 2005]; Gnptab (Q69ZN6) (gene GNTPAB) [Ko 2016]; Gnptab (Q69ZN6), Gnptg (Q6S5C2) (alpha/beta-, and gamma-subunit encoding genes) [Blanz 2015]; Gnptg (Q6S5C2) (subunit gamma) [Di Lorenzo 2018]
Natural substrates and products in Mus musculus: the critical step in lysosomal targeting of soluble lysosomal enzymes is the recognition by an UDP-N-acetylglucosamine:lysosomal enzyme-N-acetylglucosamine-1-phosphotransferase [Schierau 1999]; UDP-N-acetyl-D-glucosamine + lysosomal-enzyme D-mannose -> UMP + lysosomal-enzyme N-acetyl-D-glucosaminyl-phospho-D-mannose [Blanz 2015]
Substrates and products in Mus musculus: UDP-N-acetyl-D-glucosamine + arylsulfatase A -> ? (binding of arylsulfatase A to the phosphotransferase is not restricted to a limited surface area but involves the simultaneous recognition of large parts of arylsulfatase A) [Schierau 1999]
Function in Mus musculus: malfunction (mucolipidoses II and III (ML II and MLIII) are lysosomal disorders in which the mannose 6-phosphate recognition marker is absent from lysosomal hydrolases and other glycoproteins due to mutations in GNPTAB, which encodes two of three subunits of the heterohexameric enzyme, N-acetylglucosamine-1-phosphotransferase. Both disorders are caused by the same gene, but ML II represents the more severe phenotype. Bone manifestations of ML II include hip dysplasia, scoliosis, rickets and osteogenesis imperfecta, phhentype overview. A recombinant adeno-associated viral vector (AAV2/8-GNPTAB) confers high and prolonged gene expression of GNPTAB and thereby influence the pathology in the cartilage and bone tissue of a GNPTAB knock out (KO) mouse model. AAV8-mediated expression of N-acetylglucosamine-1-phosphate transferase attenuates bone loss in a mouse model of mucolipidosis II with significant increases in bone mineral density and content) [Ko 2016]; physiological function (in fibroblasts Gnpt knockout mice mimicking the lysosomal storage disorder mucolipidosis III, the cleavage of the alphabeta-precursor is not affected by Gnptg deficiency, while the GlcNAc-1-phosphotransferase activity is significantly reduced. 29 soluble lysosomal proteins exhibit differential abundance in Gnptg knockout fibroblasts. A subset of these lysosomal enzymes show also reduced mannose 6-phosphate modifications, fail to reach lysosomes and are secreted. Low levels of these enzymes correlate with the accumulation of non-degraded fucose-containing glycostructures and sulfated glycosaminoglycans in Gnptg knockout lysosomes) [Di Lorenzo 2018]
Localisation in Mus musculus: Golgi apparatus [Reitman 1984, Blanz 2015]; Golgi apparatus (localization of gamma-chain of UDP-GlcNAc:lysosomal enzyme N-acetylglucosamine-1-phosphotransferase) [Sun 2005]
Source tissue in Mus musculus: BW5147 cell [Reitman 1984]; P388D1 cell [Reitman 1984]; liver [Blanz 2015]; brain (high expression level) [Di Lorenzo 2018]; eye (high expression level) [Di Lorenzo 2018]; femur (high expression level) [Di Lorenzo 2018]; fibroblast (high expression level) [Di Lorenzo 2018]; kidney (high expression level) [Di Lorenzo 2018]; vertebra (high expression level) [Di Lorenzo 2018]
Post-translational modification in Mus musculus: glycoprotein (an N-linked glycoprotein) [Blanz 2015]
Variants in Mus musculus: generation of GNTPAB knock-out mice [Ko 2016]; generation of GlcNAc-1-phosphotransferase-defective mice and enzyme-defective mouse embryonic fibroblasts [Blanz 2015]
Cloning in Mus musculus: overexpression of gamma-chain of UDP-GlcNAc:lysosomal enzyme N-acetylglucosamine-1-phosphotransferase in NIH-3T3 cells induces accumulation of macromolecules, formation of large cytoplasmic vacuoles and decrease of lysosomal enzymes in cells. Transient ectopic expression of the gamma subunit in endoplasmic reticulum induces lowered lysosomal enzyme activity in cells [Sun 2005]; gene GNTPAB encoding the alpha/beta-subunits, quantitative real-time PCR expression analysis, recombinant expression of nucleotides 8-3715 [Ko 2016]
Application in Mus musculus: medicine (AAV-mediated expression of gene GNPTAB in mucolipidosis II, ML II, mice can attenuate bone loss via inhibition of IL-6 production) [Ko 2016]
Names used in Mus musculus: UDP-GlcNAc:lysosomal enzyme N-acetylglucosamine-1-phosphotransferase [Sun 2005]; GNTPAB [Ko 2016]; N-acetylglucosamine-1-phosphate transferase [Ko 2016]; GlcNAc-1-phosphotransferase [Blanz 2015]; GlcNAc-1PT [Blanz 2015]; M6P-forming GlcNAc-1-phosphotransferase [Blanz 2015]; M6P-forming N-acetylglucosamine-1-phosphotransferase [Blanz 2015]; GNPTG [Di Lorenzo 2018]

Protein in Bos taurus: studied in [Bao 1996a, Bao 1996b]
Natural substrates and products in Bos taurus: the enzyme catalyzes the initial step in the synthesis of the mannose 6-phosphate determinant required for efficient intracellular targeting of newly synthesized lysosomal hydrolase to the lysosome [Bao 1996b]
Substrates and products in Bos taurus: UDP-N-acetyl-D-glucosamine + cathepsin D -> UMP + ? [Bao 1996a]; UDP-N-acetyl-D-glucosamine + methyl-alpha-D-mannoside -> UMP + N-acetyl-D-glucosamine-phospho-(methyl-alpha-D-mannoside) [Bao 1996a]; UDP-N-acetyl-D-glucosamine + ribonuclease B -> UMP + ? [Bao 1996a]; UDP-N-acetyl-D-glucosamine + UDP-glucose -> UMP + ? [Bao 1996a]; UDP-N-acetyl-D-glucosamine + uteroferrin -> UMP + ? [Bao 1996a]
Metals and ions in Bos taurus: Mg2+ (strictly dependent on Mg2+ or Mn2+) [Bao 1996a]; Mn2+ (Km: 0.185 mM, strictly dependent on Mg2+ or Mn2+) [Bao 1996a]
Activators (+) in Bos taurus: D-glucose 6-phosphate (activates) [Bao 1996a]; D-mannose 6-phosphate (activates) [Bao 1996a]
Inhibitors (-) in Bos taurus: ADP (5 mM, 39% inhibition) [Bao 1996a]; ATP (5 mM, 59% inhibition) [Bao 1996a]; EDTA (10 mM, complete inhibition) [Bao 1996a]; selective inhibition of cathepsin D phosphorylation by rabbit anti-bovine GlcNAc phosphotransferase [Bao 1996a]; Sodium phosphate (5 mM, pH 7.0, 55% inhibition) [Bao 1996a]; UDP (5 mM, 74% inhibition) [Bao 1996a]; UDPglucose (5 mM, 66% inhibition; competitive) [Bao 1996a]; UTP (5 mM, 34% inhibition) [Bao 1996a]
Ki in Bos taurus: 0.733 mM for UDPglucose (pH 7.6) [Bao 1996a]
KM in Bos taurus: 0.018 mM for cathepsin D (pH 7.4) [Bao 1996a]; 0.022 mM for uteroferrin (pH 7.6) [Bao 1996a]; 0.03 mM for UDP-GlcNAc (pH 7.6) [Bao 1996a]; 0.064 mM for methyl-alpha-D-mannoside (pH 7.6) [Bao 1996a]; 1.244 mM for ribonuclease B (pH 7.6) [Bao 1996a]; 63.7 mM for methyl-alpha-D-mannoside (pH 7.6) [Bao 1996a]
Specific activity in Bos taurus: 0.12 µmol/min/mg [Bao 1996b]
Localisation in Bos taurus: membrane (associated with) [Bao 1996b]
Source tissue in Bos taurus: mammary gland [Bao 1996a, Bao 1996b]
Subunits in Bos taurus: hexamer (2 * 166000 + 2 * 51000 + 2 * 56000, a 540000 Da enzyme complex is composed of disulfide-linked homodimers of 166000 and 51000 Da subunits and two identical, noncovalently associated 56000 Da subunits, SDS-PAGE) [Bao 1996a]
Molecular weight in Bos taurus: 51000 Da (2 * 166000 + 2 * 51000 + 2 * 56000, a 540000 Da enzyme complex is composed of disulfide-linked homodimers of 166000 and 51000 Da subunits and two identical, noncovalently associated 56000 Da subunits, SDS-PAGE) [Bao 1996a]; 56000 Da (2 * 166000 + 2 * 51000 + 2 * 56000, a 540000 Da enzyme complex is composed of disulfide-linked homodimers of 166000 and 51000 Da subunits and two identical, noncovalently associated 56000 Da subunits, SDS-PAGE) [Bao 1996a]; 166000 Da (2 * 166000 + 2 * 51000 + 2 * 56000, a 540000 Da enzyme complex is composed of disulfide-linked homodimers of 166000 and 51000 Da subunits and two identical, noncovalently associated 56000 Da subunits, SDS-PAGE) [Bao 1996a]
pH optimum in Bos taurus: 6.6-7.5 [Bao 1996a]
Purification in Bos taurus: partial [Bao 1996b]

References:
[Ben-Yoseph 1986] Ben-Yoseph, Y.; Potier, M.; Pack, B.A.; Mitchell, D.A.; Melancon, S.B.; Nadler, H.L. Molecular size of N-acetylglucosaminylphosphotransferase and alpha-N-acetylglucosaminyl phosphodiesterase as determined in situ in Golgi membranes by radiation inactivation (1986), Biochem. J., 235, 883-886.
[Waheed 1981] Waheed, A.; Pohlmann, R.; Hasilik, A.; von Figura, K. Subcellular location of two enzymes involved in the synthesis of phosphorylated recognition markers in lysosomal enzymes (1981), J. Biol. Chem., 256, 4150-4152.
[Waheed 1982] Waheed, A.; Hasilik, A.; von Figura, K. UDP-N-acetylglucosamine:lysosomal enzyme precursor N-acetylglucosamine-1-phosphotransferase. Partial purification and characterization of the rat liver Golgi enzyme (1982), J. Biol. Chem., 257, 12322-12331.
[Zhao 1992] Zhao, K.W.; Yeh, R.; Miller, A.L. Purification and characterization of human lymphoblast N-acetylglucosamine-1-phosphotransferase (1992), Glycobiology, 2, 119-125.
[Reitman 1981a] Reitman, M.L.; Kornfeld, S. Lysosomal enzyme targeting. N-Acetylglucosaminylphosphotransferase selectively phosphorylates native lysosomal enzymes (1981), J. Biol. Chem., 256, 11977-11980.
[Reitman 1984] Reitman, M.L.; Lang, L.; Kornfeld, S. UDP-N-acetylglucosamine: lysosomal enzyme N-acetylglucosamine-1-phosphotransferase (1984), Methods Enzymol., 107, 163-172.
[Schierau 1999] Schierau, A.; Dietz, F.; Lange, H.; Schestag, F.; Parastar, A.; Gieselmann, V. Interaction of arylsulfatase A with UDP-N-acetylglucosamine:lysosomal enzyme-N-acetylglucosamine-1-phosphotransferase (1999), J. Biol. Chem., 274, 3651-3658.
[Bao 1996a] Bao, M.; Elmendorf, B.J.; Booth, J.L.; Drake, R.R.; Canfield, W.M. Bovine UDP-N-acetylglucosamine:lysosomal-enzyme N-acetylglucosamine-1-phosphotransferase. II. Enzymatic characterization and identification of the catalytic subunit (1996), J. Biol. Chem., 271, 31446-31451.
[Bao 1996b] Bao, M.; Booth, J.L.; Elmendorf, B.J.; Canfield, W.M. Bovine UDP-N-acetylglucosamine:lysosomal-enzyme N-acetylglucosamine-1-phosphotransferase. I. Purification and subunit structure (1996), J. Biol. Chem., 271, 31437-31445.
[Lukong 1999] Lukong, K.E.; Elsliger, M.A.; Mort, J.S.; Potier, M.; Pshezhetsky, A.V. Identification of UDP-N-acetylglucosamine-phosphotransferase-binding sites on the lysosomal proteases, cathepsins A, B, and D (1999), Biochemistry, 38, 73-80.
[Sun 2005] Sun, Q.; Li, J.; Wang, C.; Huang, X.; Huang, H.; Du, D.; Liang, Y.; Han, H. Overexpression of mouse GlcNAc-1-phosphotransferase-gamma subunit in cells induced an I-cell-like phenotype of mucolipidosis (2005), Gene, 347, 55-64.
[Steet 2005] Steet, R.; Lee, W.S.; Kornfeld, S. Identification of the minimal lysosomal enzyme recognition domain in cathepsin D (2005), J. Biol. Chem., 280, 33318-33323.
[Kudo 2005] Kudo, M.; Bao, M.; D'Souza, A.; Ying, F.; Pan, H.; Roe, B.A.; Canfield, W.M. The alpha- and beta-subunits of the human UDP-N-acetylglucosamine:lysosomal enzyme phosphotransferase are encoded by a single cDNA (2005), J. Biol. Chem., 280, 36141-36149.
[Kudo 2006a] Kudo, M.; Brem, M.S.; Canfield, W.M. Mucolipidosis II (I-cell disease) and mucolipidosis IIIA (classical pseudo-hurler polydystrophy) are caused by mutations in the GlcNAc-phosphotransferase alpha/beta-subunits precursor gene (2006), Am. J. Hum. Genet., 78, 451-463.
[Kudo 2006b] Kudo, M.; Canfield, W.M. Structural requirements for efficient processing and activation of recombinant human UDP-N-acetylglucosamine:lysosomal-enzyme-N-acetylglucosamine-1-phosphotransferase (2006), J. Biol. Chem., 281, 11761-11768.
[Qian 2010b] Qian, Y.; Lee, I.; Lee, W.; Qian, M.; Kudo, M.; Canfield, W.; Lobel, P.; Kornfeld, S. Functions of the alpha, beta, gamma subunits of UDP-GlcNAc:Lysosomal enzyme N-acetylglucosamine-1-phosphotransferase (2010), J. Biol. Chem., 285, 3360-3370.
[Encarnacao 2011] Encarnacao, M.; Kollmann, K.; Trusch, M.; Braulke, T.; Pohl, S. Post-translational modifications of the gamma-subunit affect intracellular trafficking and complex assembly of GlcNAc-1-phosphotransferase (2011), J. Biol. Chem., 286, 5311-5318.
[Franke 2013] Franke, M.; Braulke, T.; Storch, S. Transport of the GlcNAc-1-phosphotransferase alpha/beta-subunit precursor protein to the golgi apparatus requires a combinatorial sorting motif (2013), J. Biol. Chem., 288, 1238-1249.
[Velho 2015] Velho, R.V.; De Pace, R.; Kluender, S.; Sperb-Ludwig, F.; Lourenco, C.M.; Schwartz, I.V.; Braulke, T.; Pohl, S. Analyses of disease-related GNPTAB mutations define a novel GlcNAc-1-phosphotransferase interaction domain and an alternative site-1 protease cleavage site (2015), Hum. Mol. Genet., 24, 3497-3505.
[van Meel 2016a] van Meel, E.; Kornfeld, S. Mucolipidosis III GNPTG missense mutations cause misfolding of the gamma subunit of GlcNAc-1-phosphotransferase (2016), Hum. Mutat., 37, 623-626.
[Qian 2015] Qian, Y.; van Meel, E.; Flanagan-Steet, H.; Yox, A.; Steet, R.; Kornfeld, S. Analysis of mucolipidosis II/III GNPTAB missense mutations identifies domains of UDP-GlcNAc:lysosomal enzyme GlcNAc-1-phosphotransferase involved in catalytic function and lysosomal enzyme recognition (2015), J. Biol. Chem., 290, 3045-3056.
[van Meel 2016b] van Meel, E.; Lee, W.S.; Liu, L.; Qian, Y.; Doray, B.; Kornfeld, S. Multiple domains of GlcNAc-1-phosphotransferase mediate recognition of lysosomal enzymes (2016), J. Biol. Chem., 291, 8295-8307.
[Ko 2016] Ko, A.R.; Jin, D.K.; Cho, S.Y.; Park, S.W.; Przybylska, M.; Yew, N.S.; Cheng, S.H.; Kim, J.S.; Kwak, M.J.; Kim, S.J.; Sohn, Y.B. AAV8-mediated expression of N-acetylglucosamine-1-phosphate transferase attenuates bone loss in a mouse model of mucolipidosis II (2016), Mol. Genet. Metab., 117, 447-455.
[Qian 2013] Qian, Y.; Flanagan-Steet, H.; van Meel, E.; Steet, R.; Kornfeld, S.A. The DMAP interaction domain of UDP-GlcNAc:lysosomal enzyme N-acetylglucosamine-1-phosphotransferase is a substrate recognition module (2013), Proc. Natl. Acad. Sci. USA, 110, 10246-10251.
[van Meel 2014] van Meel, E.; Qian, Y.; Kornfeld, S.A. Mislocalization of phosphotransferase as a cause of mucolipidosis III alphabeta (2014), Proc. Natl. Acad. Sci. USA, 111, 3532-3537.
[Blanz 2015] Blanz, J.; Zunke, F.; Markmann, S.; Damme, M.; Braulke, T.; Saftig, P.; Schwake, M. Mannose 6-phosphate-independent lysosomal sorting of LIMP-2 (2015), Traffic, 16, 1127-1136.
[Voltolini Velho 2019] Voltolini Velho, R.; Harms, F.L.; Danyukova, T.; Ludwig, N.F.; Friez, M.J.; Cathey, S.S.; Filocamo, M.; Tappino, B.; Günes, N.; Tüysüz, B.; Tylee, K.L.; Brammeier, K.L.; Heptinstall, L.; Oussoren, E.; van der Ploeg, A.T.; Petersen, C.; Alves, S.; Duran Saavedra, G.; Schwartz, I.V.; Muschol, N.; Kutsche, K.; Pohl, S. The lysosomal storage disorders mucolipidosis type II, type III alpha/beta, and type III gamma Update on GNPTAB and GNPTG mutations (2019), Hum. Mutat., 40, 842-864 .
[Di Lorenzo 2018] Di Lorenzo, G.; Voltolini Velho, R.; Winter, D.; Thelen, M.; Ahmadi, S.; Schweizer, M.; De Pace, R.; Cornils, K.; Yorgan, T.A.; Grueb, S.; Hermans-Borgmeyer, I.; Schinke, T.; Mueller-Loennies, S.; Braulke, T.; Pohl, S. Lysosomal proteome and secretome analysis identifies missorted enzymes and their nondegraded substrates in mucolipidosis III mouse cells (2018), Mol. Cell. Proteomics, 17, 1612-1626 .